protein disulfide-isomerase A6
KEGG ortholog K09584
Symbol: PDIA6, TXNDC7
EC: 5.3.4.1

Pathways:
Protein processing in endoplasmic reticulum (map04141)

Functional classification:
KEGG Orthology (KO) > Brite Hierarchies > Protein families: genetic information processing > Chaperones and folding catalysts
KEGG Orthology (KO) > Brite Hierarchies > Protein families: genetic information processing > Membrane trafficking
Enzymes > 5. Isomerases > 5.3  Intramolecular oxidoreductases > 5.3.4  Transposing S-S bonds > 5.3.4.1  protein disulfide-isomerase
Chaperones and folding catalysts > Protein folding catalysts > Protein disulfide isomerase
Membrane trafficking > Endoplasmic reticulum (ER) - Golgi transport > Forward pathways > PDI family proteins

Genes in model organisms:
Homo sapiens (human): PDIA6
Mus musculus (house mouse): Pdia6
Drosophila melanogaster (fruit fly): CaBP1
Caenorhabditis elegans (nematode): pdi-6, Y49E10.4
Saccharomyces cerevisiae (budding yeast): MPD1
Arabidopsis thaliana (thale cress): PDIL2-2, PDIL2-3, UNE5
Rattus norvegicus (rat): Pdia6
Danio rerio (zebrafish): pdia6
Schizosaccharomyces pombe (fission yeast): pdi2, mpd1
Oryza sativa japonica (Japanese rice): OsJ_01619, OsJ_17181, OsPDIL2-3

Cross-references:
COG: COG0526
GO: 0003756
TC: 8.A.88.2.1

References:
Appenzeller-Herzog C and Ellgaard L. The human PDI family: versatility packed into a single fold. Biochim Biophys Acta 1783:535-48 (2008) doi:10.1016/j.bbamcr.2007.11.010
Hayano T and Kikuchi M. Cloning and sequencing of the cDNA encoding human P5. Gene 164:377-8 (1995) PMID:7590364
